Tyrosine-protein kinase receptor Tie-1 (gene TIE1, UniProt P35590, HMDBP01446, locus 1p34-p33)

Organism: Homo sapiens
Type: enzyme
EC: 2.7.10.1
Location: Membrane; Single-pass type I membrane protein
General function: Involved in protein kinase activity
Specific function: Probable protein tyrosine-kinase transmembrane receptor
Domains: Pkinase_Tyr (PF07714), fn3 (PF00041)

Associated metabolites:
Adenosine triphosphate; ADP

Gene Ontology:
Component: cell part; integral to membrane; intrinsic to membrane; membrane part
Function: protein kinase activity; transmembrane receptor protein tyrosine kinase activity; protein tyrosine kinase activity; protein binding; binding; catalytic activity; transferase activity; transferase activity, transferring phosphorus-containing groups; kinase activity; nucleoside binding; purine nucleoside binding; adenyl nucleotide binding; adenyl ribonucleotide binding; atp binding
Process: protein amino acid phosphorylation; enzyme linked receptor protein signaling pathway; transmembrane receptor protein tyrosine kinase signaling pathway; metabolic process; cellular metabolic process; phosphorus metabolic process; phosphate metabolic process; signaling; signaling pathway; cell surface receptor linked signaling pathway; phosphorylation

References:
PMID 15489334, PMID 15340161, PMID 17344846, PMID 1312667